Possible Homo sapiens genes, matched automatically to the figure's text: FSHR, APPL1, CA1

Caption: Proteins interacting with FSHR thus impacting the signalling pathway. A number of proteins interact with FSHR thus affecting FSH-induced signaling pathways. These include 14-3-3tau, FoxO1 and APPL1, the latter two being involved in the control of the PI3K/Akt pathway downstream of FSHR. Solid lines represent facilitatory outcomes whereas, the dotted ones pertain to the inhibitory results. Adapted from Gloaguen et al. under CC-BY License.
Paper: Overview of follicle stimulating hormone and its receptors in reproduction and in stem cells and cancer stem cells. Swati Haldar, et al. Int J Biol Sci. 2022;18(2):675-692. PMC8741861, F10
Pathway figure: Follicle stimulating hormone and its receptors in reproduction and in stem cells and cancer stem cells
